Pathway: ADP-L-glycero-beta-D-manno-heptose biosynthesis
Organism: Stutzerimonas stutzeri (strain A1501) (Pseudomonas stutzeri)

Class: Nucleotide-sugar biosynthesis

Sub-pathway: ADP-L-glycero-beta-D-manno-heptose from D-glycero-beta-D-manno-heptose 7-phosphate
Step 1 of 4: Bifunctional protein HldE, gene hldE (PST_3825), UniProt A4VR47, EC 2.7.1.167, 2.7.7.70
  D-glycero-beta-D-manno-heptose 7-phosphate + ATP = D-glycero-beta-D-manno-heptose 1,7-bisphosphate + ADP + H(+) [RHEA:27473]
  D-glycero-beta-D-manno-heptose 1-phosphate + ATP + H(+) = ADP-D-glycero-beta-D-manno-heptose + diphosphate [RHEA:27465]
  Evidence for the pathway: by sequence model
Step 3 of 4: Bifunctional protein HldE, gene hldE (PST_3825), UniProt A4VR47, EC 2.7.1.167, 2.7.7.70
  D-glycero-beta-D-manno-heptose 7-phosphate + ATP = D-glycero-beta-D-manno-heptose 1,7-bisphosphate + ADP + H(+) [RHEA:27473]
  D-glycero-beta-D-manno-heptose 1-phosphate + ATP + H(+) = ADP-D-glycero-beta-D-manno-heptose + diphosphate [RHEA:27465]
  Function: Catalyzes the phosphorylation of D-glycero-D-manno-heptose 7-phosphate at the C-1 position to selectively form D-glycero-beta-D-manno-heptose-1,7-bisphosphate.
  Function: Catalyzes the ADP transfer from ATP to D-glycero-beta-D-manno-heptose 1-phosphate, yielding ADP-D-glycero-beta-D-manno-heptose.
  Evidence for the pathway: by sequence model
